# 4-Nitrophenol
KEGG compound C00870
Also called: p-Nitrophenol; PNP; Niphen; 4-Hydroxynitrobenzene

Properties
Formula: C6H5NO3
Exact mass: 139.0269
Mol weight: 139.11

Reactions
4-Nitrophenol + Oxygen + NADH + H+ <=> 4-Nitrocatechol + NAD+ + H2O (R03023, EC 1.14.13.29)
4-Nitrophenyl phosphate + H2O <=> 4-Nitrophenol + Orthophosphate (R03024, EC 3.1.3.1, 3.1.3.2)
p-Benzoquinone + Nitrite + NADP+ + H2O <=> 4-Nitrophenol + Oxygen + NADPH + H+ (R05258, EC 1.14.13.167)
Parathion + H2O <=> Diethylthiophosphoric acid + 4-Nitrophenol (R05421, EC 3.1.8.1)
Paraoxon + H2O <=> Diethylphosphoric acid + 4-Nitrophenol (R05548, EC 3.1.8.1)

Pathways
Aminobenzoate degradation (map00627)
Microbial metabolism in diverse environments (map01120)

Classification
Risk category of Japanese OTC drugs > Second-class OTC drugs > Inorganic and organic chemicals > Nitrophenol

Cross-references
CAS: 100-02-7
PubChem: 4127
PDB-CCD: NPO[PDBj]
NIKKAJI: J4.001K
